Organism: Escherichia coli K-12 MG1655
Source: CoryneRegNet 7

Activated targets (32):
Operon starting at b3324
  - gspI (b3330), cryptic type II secretion system minor pseudopilin GspI: experimental (RegulonDB)
  - gspG (b3328), cryptic type II secretion system major pseudopilin GspG: experimental (RegulonDB)
  - gspK (b3332), cryptic type II secretion system minor pseudopilin GspK: experimental (RegulonDB)
  - gspM (b3334), cryptic type II secretion system protein GspM: experimental (RegulonDB)
  - gspD (b3325), cryptic type II secretion system secretin GspDalpha: experimental (RegulonDB)
  - gspC (b3324), cryptic type II secretion system protein GspC: site TTACTAATATAA, experimental (RegulonDB)
  - gspH (b3329), cryptic type II secretion system minor pseudopilin GspH: experimental (RegulonDB)
  - gspF (b3327), cryptic type II secretion system protein GspF: experimental (RegulonDB)
  - gspE (b3326), cryptic type II secretion system ATPase GspE: experimental (RegulonDB)
  - gspJ (b3331), cryptic type II secretion system minor pseudopilin GspJ: experimental (RegulonDB)
  - gspO (b3335), cryptic type II secretion system prepilin peptidase: experimental (RegulonDB)
  - gspL (b3333), cryptic type II secretion system protein GspL: experimental (RegulonDB)
Operon starting at b2760
  - cas1 (b2755), multifunctional nuclease Cas1: experimental (RegulonDB)
  - casD (b2757), type I-E CRISPR system Cascade subunit CasD: experimental (RegulonDB)
  - casB (b2759), type I-E CRISPR system Cascade subunit CasB: experimental (RegulonDB)
  - casC (b2758), type I-E CRISPR system Cascade subunit CasC: experimental (RegulonDB)
  - cas2 (b2754), CRISPR-associated endoribonuclease Cas2: experimental (RegulonDB)
  - casE (b2756), pre-CRISPR RNA endonuclease: experimental (RegulonDB)
  - casA (b2760), type I-E CRISPR system Cascade subunit CasA: site TTAATTCAATAA, experimental (RegulonDB)
Operon starting at b1388
  - paaF (b1393), putative 2,3-dehydroadipyl-CoA hydratase: experimental (RegulonDB)
  - paaG (b1394), putative ring 1,2-epoxyphenylacetyl-CoA isomerase (oxepin-CoA forming): experimental (RegulonDB)
  - paaK (b1398), phenylacetate-CoA ligase: experimental (RegulonDB)
  - paaI (b1396), phenylacetyl-CoA thioesterase: experimental (RegulonDB)
  - paaH (b1395), 3-hydroxyadipyl-CoA dehydrogenase: experimental (RegulonDB)
  - paaD (b1391), phenylacetate degradation protein: experimental (RegulonDB)
  - paaA (b1388), phenylacetyl-CoA 1,2-epoxidase, monooxygenase subunit: site TTAAATCGCGAA and TTACTTAACTAT and TTATAAAAATAG, experimental (RegulonDB)
  - paaC (b1390), phenylacetyl-CoA 1,2-epoxidase, structural subunit: experimental (RegulonDB)
  - paaB (b1389), phenylacetyl-CoA 1,2-epoxidase subunit B: experimental (RegulonDB)
  - paaE (b1392), phenylacetyl-CoA 1,2-epoxidase, reductase subunit: experimental (RegulonDB)
  - paaJ (b1397), beta-ketoadipyl-CoA thiolase: experimental (RegulonDB)
- hlyE (b1182), hemolysin E: site TTCGCCTCTTTA and TTAATATGATAA and TTTATCTGCAAC and TTTCAGTCATAA and TTAAATATATAA and CTTTATTTCTAT, experimental (RegulonDB)
- leuO (b0076), DNA-binding transcriptional dual regulator LeuO: site TTAATGCATTAA and TTAAATATATAA, experimental (RegulonDB)

Repressed targets (2):
Operon starting at b4293
  - fecR (b4292), ferric citrate regulator FecR: experimental (RegulonDB)
  - fecI (b4293), RNA polymerase sigma factor FecI: site TTGTTTTTCTAA, experimental (RegulonDB)

Regulon: slyA regulon
Regulator gene: b1642, DNA-binding transcriptional dual regulator SlyA
